UDP-glucuronosyltransferase 1A1 complex, UGT1A1-2-UTG1A9-1 variant
Organism: Homo sapiens
Complex Portal accession: CPX-8560
Also called: UDP-glucuronosyltransferase 1A1 complex, UGT1A19-UGT1A9 variant

Membrane-bound UDP-glucuronosyltransferase present in the endoplasmic reticulum that catalyzes the transfer of glucuronic acid to hydroxyl, carboxyl, or amine group compounds. Required for the biotransformation of lipophilic xenobiotics, increasing the conjugated metabolite's water solubility and facilitating excretion into either the urine or bile. The UGT1A1-2-UGT1A9-1 heteromer has a lower activity than the UGT1A1-1-UGT1A9-1 heteromer (CPX-8552) due to a dominant negative effect of the inactive UGT1A1-2 isoform.

Gene Ontology: endoplasmic reticulum membrane (GO:0005789); glucuronosyltransferase activity (GO:0015020); catalytic complex (GO:1902494)

Components:
UGT1A9 (UDP-glucuronosyltransferase 1A9, UniProt O60656-1)
UGT1A1 (UDP-glucuronosyltransferase 1A1, UniProt P22309-2)

EC: 2.4.1.17
Rhea reactions: RHEA:21032, RHEA:53004, RHEA:53048, RHEA:63696
Evidence: physical interaction evidence used in manual assertion (ECO:0000353); intact:EBI-48418887
References: PMID 27857056, PMID 27025983